Disrupted Lipid Storage leads to Accumulation, Fatty acid
Key event relationship 3210, AOP-Wiki
Upstream event: Disrupted Lipid Storage
Downstream event: Accumulation, Fatty acid

Taxa (evidence): Vertebrates (moderate)
Life stages: Embryo (moderate), Juvenile (moderate), Adult, reproductively mature (moderate)
Sex: Male (moderate), Female (moderate)

Part of:
- Xenobiotic binding to peroxisome proliferator-activated receptors (PPARs) causes dysregulation of lipid metabolism leading to liver steatosis (AOP 529)

Description:
This Key Event Relationship describes how disrupted lipid storage in the liver results in the accumulation of fatty acids. Disruption of lipid storage and transport can be identified by excess accumulation of fatty acids or other lipids in the liver or altered ratios of expected lipid species which can ultimately lead to liver steatosis (Ipsen et al. 2018). Disruption of lipid metabolism through dysregulation of transcriptional control and/or decreased or impaired mitochondrial β-oxidation can result in improper lipid storage and an accumulation of fatty acids in liver cells (Ament et al. 2012; Cherkaoui-Malki et al. 2012; Fromenty 2019; Dixon et al. 2021; Xiao et al. 2021).

Weight of evidence:
.

Biological plausibility:
Proper lipid homeostasis is controlled by the balance of lipid influx and efflux as well as the balance between lipogenesis and lipid catabolism (Ipsen et al. 2018; Kloska et al. 2020; Geng et al. 2021; Yoon et al. 2021). Therefore, disruption of this balance via diet, disease, or environmental stressor can lead to the improper storage and transport of lipids in the liver and the subsequent accumulation of fatty acids (Ipsen et al. 2018).

Empirical evidence:
There is ample evidence outlining how improper lipid storage and transport can result in the accumulation of fatty acids in the liver (Ipsen et al. 2018). For example, overexpression of a fatty acid transport gene CD36 in mice increased fatty acid uptake and accumulation in livers (Koonen et al. 2007). The over expression of human hepatic lipase (hHL) in mice resulted in increased de novo synthesis of fatty acids and upregulation of fatty acid synthesis genes such as Srebf1, Fasn, Acaca, and Nr1h3 (Cedó et al. 2017). Finally, overexpression of sterol regulatory element–binding proteins (SREBP), which is one of the key regulatory elements in lipid synthesis, resulted in an increase in fatty acid synthesis and fatty acid synthase (Fas) gene expression in mouse livers (Horton et al. 2002).

Uncertainties and inconsistencies:
Energy homeostasis is a complex system in vertebrates and controlled via the cross-talk of numerous pathways. Therefore, it is important to understand that factors like age, sex, and the fed state of the organism could all have a direct effect on lipid storage and subsequent fatty acid accumulation in the liver of the target organism.

Response-response relationship:
Unknown

Time scale:
Hours to Days

Feedback loops:
Lipid homeostasis is a well-studied biological process integral to vertebrates and invertebrates. The feedforward/feedback loops involved in regulating lipid storage and transport are extensive and present a challenge to properly represent in this KER summary. The authors suggest reading the reviews by Ipsen et al. (2018) and Geng et al. (2021) for comprehensive summaries of feedforward/feedback loops influencing this KER.

Taxonomic applicability:
Lipid storage and transport is a crucial biological function maintained across representative vertebrate species. However, given that species to species variation in genes and specific regulatory mechanisms do exist it is important to exercise care when looking to extrapolate across species.

References:
Ament, Z., Masoodi, M. and Griffin, J.L., 2012. Applications of metabolomics for understanding the action of peroxisome proliferator-activated receptors (PPARs) in diabetes, obesity and cancer. Genome Medicine, 4, pp.1-12.
Cedó, L., Santos, D., Roglans, N., Julve, J., Pallarès, V., Rivas-Urbina, A., Llorente-Cortes, V., Laguna, J.C., Blanco-Vaca, F. and Escola-Gil, J.C., 2017. Human hepatic lipase overexpression in mice induces hepatic steatosis and obesity through promoting hepatic lipogenesis and white adipose tissue lipolysis and fatty acid uptake. PLoS One, 12(12), p.e0189834.
Cherkaoui-Malki, M., Surapureddi, S., I El Hajj, H., Vamecq, J. and Andreoletti, P., 2012. Hepatic steatosis and peroxisomal fatty acid beta-oxidation. Current Drug Metabolism, 13(10), pp.1412-1421.
Dixon, E.D., Nardo, A.D., Claudel, T. and Trauner, M., 2021. The role of lipid sensing nuclear receptors (PPARs and LXR) and metabolic lipases in obesity, diabetes and NAFLD. Genes, 12(5), p.645.
Fromenty, B., 2019. Inhibition of mitochondrial fatty acid oxidation in drug-induced hepatic steatosis. Liver Research, 3(3-4), pp.157-169.
Geng, Y., Faber, K.N., de Meijer, V.E., Blokzijl, H. and Moshage, H., 2021. How does hepatic lipid accumulation lead to lipotoxicity in non-alcoholic fatty liver disease?. Hepatology international, 15, pp.21-35.
He, X., Gao, J., Hou, H., Qi, Z., Chen, H. and Zhang, X.X., 2019. Inhibition of mitochondrial fatty acid oxidation contributes to development of nonalcoholic fatty liver disease induced by environmental cadmium exposure. Environmental science & technology, 53(23), pp.13992-14000.
Horton, J.D., Goldstein, J.L. and Brown, M.S., 2002. SREBPs: activators of the complete program of cholesterol and fatty acid synthesis in the liver. The Journal of clinical investigation, 109(9), pp.1125-1131.
Houten, S.M. and Wanders, R.J., 2010. A general introduction to the biochemistry of mitochondrial fatty acid β-oxidation. Journal of inherited metabolic disease, 33, pp.469-477.
Ipsen, D.H., Lykkesfeldt, J. and Tveden-Nyborg, P., 2018. Molecular mechanisms of hepatic lipid accumulation in non-alcoholic fatty liver disease. Cellular and molecular life sciences, 75, pp.3313-3327.
Koonen, D.P., Jacobs, R.L., Febbraio, M., Young, M.E., Soltys, C.L.M., Ong, H., Vance, D.E. and Dyck, J.R., 2007. Increased hepatic CD36 expression contributes to dyslipidemia associated with diet-induced obesity. diabetes, 56(12), pp.2863-2871.
Massart, J., Begriche, K., Buron, N., Porceddu, M., Borgne-Sanchez, A. and Fromenty, B., 2013. Drug-induced inhibition of mitochondrial fatty acid oxidation and steatosis. Current Pathobiology Reports, 1, pp.147-157.
Morris, E.M., Rector, R.S., Thyfault, J.P. and Ibdah, J.A., 2011. Mitochondria and redox signaling in steatohepatitis.
Naguib, G., Morris, N., Yang, S., Fryzek, N., Haynes‐Williams, V., Huang, W.C.A., Norman‐Wheeler, J. and Rotman, Y., 2020. Dietary fatty acid oxidation is decreased in non‐alcoholic fatty liver disease: A palmitate breath test study. Liver International, 40(3), pp.590-597.
Xiao, Y., Kim, M. and Lazar, M.A., 2021. Nuclear receptors and transcriptional regulation in non-alcoholic fatty liver disease. Molecular Metabolism, 50, p.101119.
Yoon, H., Shaw, J.L., Haigis, M.C. and Greka, A., 2021. Lipid metabolism in sickness and in health: Emerging regulators of lipotoxicity. Molecular cell, 81(18), pp.3708-3730.